Ligand: KLKB1
Organism: Homo sapiens
Protein name: Plasma kallikrein

Receptors in cell-cell communication lists:
- F12 (Coagulation factor XII): listed by NicheNet v2